Relations of Homo sapiens BLNK in NCI Pathway Interaction Database, through Pathway Commons
The pairs below are inferred automatically from reactions and complexes. Any citations are for those, not for the pair itself.

BLNK catalyses a step that follows the step catalysed by PIP5K1A [PMID 1319997, 1374290, 1376928, 1599430, 1705565, 1708307 and 45 more]; PIP5K1B [PMID 1374290, 1376928, 1599430, 1705565, 1708307, 2011584 and 41 more]; PIP5K1C [PMID 1374290, 1376928, 1599430, 1705565, 1708307, 2011584 and 41 more].